Tuba1a mouse PMID:24244602
Organism: Mus musculus
Type: Gene Ontology causal activity model

Activities:
1. activity of Gtf2b [PMID 24244602]
   occurs in: nucleus [PMID 24244602]
2. activity of Gtf2b [PMID 24244602]
   occurs in: germinal vesicle [PMID 24244602]
3. activity of Gtf2b [PMID 24244602]
   occurs in: condensed chromosome [PMID 24244602]
4. activity of Tuba1a [PMID 24244602]
   occurs in: condensed chromosome [PMID 24244602]
5. activity of Gtf2b [PMID 24244602]
   occurs in: cell division site [PMID 24244602]
6. activity of Gtf2b [PMID 24244602]
   occurs in: kinetochore [PMID 24244602]
7. activity of Gtf2b [PMID 24244602]
   part of: spindle assembly [PMID 24244602]
8. activity of Gtf2b [PMID 24244602]
   part of: chromosome organization [PMID 24244602]
9. activity of Gtf2b [PMID 24244602]
   part of: meiotic sister chromatid cohesion [PMID 24244602]
10. activity of Gtf2b [PMID 24244602]
   part of: gene expression [PMID 24244602]
11. activity of Gtf2b [PMID 24244602]
   part of: embryo development [PMID 24244602]
12. protein binding, enabled by Gtf2b [PMID 24244602]
13. protein binding, enabled by Tuba1a [PMID 24244602]

Gene products: Gtf2b, Tuba1a